A drug

Properties:
Formula: C6352H9838N1694O1992S46
Exact mass: 143192.7752
Mol weight: 143281.31
Type: Peptide Monoclonal antibody
Sequence: (Heavy chain) EVQLVESGGG LVQPGGSLRL SCAVSGIDLS GYYMNWVRQA PGKGLEWVGV IGINGATYYA SWAKGRFTIS RDNSKTTVYL QMNSLRAEDT AVYFCARGDI WGQGTLVTVS SASTKGPSVF PLAPSSKSTS GGTAALGCLV KDYFPEPVTV SWNSGALTSG VHTFPAVLQS SGLYSLSSVV TVPSSSLGTQ TYICNVNHKP SNTKVDARVE PKSCDKTHTC PPCPAPELLG GPSVFLFPPK PKDTLMISRT PEVTCVVVDV SHEDPEVKFN WYVDGVEVHN AKTKPREEQY ASTYRVVSVL TVLHQDWLNG KEYKCKVSNK ALPAPIEKTI SKAKGQPREP QVYTLPPSRE EMTKNQVSLT CLVKGFYPSD IAVEWESNGQ PENNYKTTPP VLDSDGSFFL YSKLTVDKSR WQQGNVFSCS VMHEALHNHY TQKSLSLSPG K (Light chain) QVLTQSPSSL SASVGDRVTI NCQASQSVYH NTYLAWYQQK PGKVPKQLIY DASTLASGVP SRFSGSGSGT DFTLTISSLQ PEDVATYYCL GSYDCTNGDC FVFGGGTKVE IKRTVAAPSV FIFPPSDEQL KSGTASVVCL LNNFYPREAK VQWKVDNALQ SGNSQESVTE QDSKDSTYSL SSTLTLSKAD YEKHKVYACE VTHQGLSSPV TKSFNRGEC (Disulfide bridge: H22-H95, H138-H194, H214-L219, H220-H'220, H223-H'223, H255-H315, H361-H419, H'22-H'95, H'138-H'194, H'214-L'219, H'255-H'315, H'361-H'419, L22-L89, L139-L199, L'22-L'89, L'139-L'199)

Efficacy:
Antimigraine, Anti-calcitonin gene-related peptide (GCRP) antibody

Targets:
CALCA (CGRP)

Pathways of the targets:
Neuroactive ligand-receptor interaction (hsa04080)
Vascular smooth muscle contraction (hsa04270)

This drug is Eptinezumab (USAN).
KEGG drug D11303
Also called: Eptinezumab (genetical recombination) (JAN); Eptinezumab-jjmr; Vyepti (TN)

Classification:
Anatomical Therapeutic Chemical (ATC) classification > N NERVOUS SYSTEM > N02 ANALGESICS > N02C ANTIMIGRAINE PREPARATIONS > N02CD Calcitonin gene-related peptide (CGRP) antagonists > N02CD05 Eptinezumab
USP drug classification > Antimigraine Agents > Calcitonin Gene-Related Peptide (CGRP) Receptor Antagonist > Eptinezumab
Target-based classification of drugs > Signaling molecules and receptors > Neuropeptides > Neuropeptides (GPCR-binding) > CALCA (CGRP)
New drug approvals in the USA [br08319.html] > New molecular entities and new therapeutic biological products
New drug approvals in Europe [br08329.html] > European public assessment reports (EPAR) authorised medicine
New drug approvals in the USA, Europe and Japan [br08328.html] > Approval dates by FDA, EMA and PMDA

Comment:
Prevention of migraine
ATC code: N02CD05
Product: D11303<US>

Cross-references:
CAS: 1644539-04-7
PubChem: 384585281
